Retinol-binding protein 3 (gene RBP3, UniProt P12661, BMDBP01966, locus 28q18-q19)

Organism: Bos taurus
Type: enzyme
General function: Cell wall/membrane/envelope biogenesis
Specific function: IRBP shuttles 11-cis and all trans retinoids between the retinol isomerase in the pigment epithelium and the visual pigments in the photoreceptor cells of the retina.

Associated metabolites:
Vitamin A; Retinal